RA signaling pathway combined with Wnt signaling pathway regulates human-induced pluripotent stem cells (hiPSCs) differentiation to sinus node-like cells
RA signaling pathway combined with Wnt signaling pathway regulates human-induced pluripotent stem cells (hiPSCs) differentiation to sinus node-like cells. Lin Yin, et al. Stem Cell Res Ther. 2022;13:324. PMC9290266, F8

The potential biological of combining Wnt signaling and RA inducing sinus node-like cells

Possible Homo sapiens genes, matched automatically to the figure's text: SCN5A, TBX18, PITX2, BMP4, TBX5, HCN4, CACNA1G, SHOX2, TBX3
Possible Mus musculus genes, matched automatically to the figure's text: Scn5a, Tbx18, Pitx2, Bmp4, Tbx5, Hcn4, Cacna1g, Isl1, Shox2, Tbx3
